Renin-angiotensin-aldosterone system (RAAS) pathway and mechanisms of inhibition
The potential for improving cardio-renal outcomes in chronic kidney disease with the aldosterone synthase inhibitor vicadrostat (BI 690517): a rationale for the EASi-KIDNEY trial. Parminder K Judge, et al. Nephrol Dial Transplant. 2025 Jun;40(6). PMC12209857, F1

The renin-angiotensin-aldosterone system (RAAS) pathway and mechanisms of inhibition. Angiotensin-II causes sodium and water retention and increased blood pressure through several mechanisms including arteriolar vasoconstriction, increased sympathetic drive, hypothalamic thirst centre stimulation, posterior pituitary anti-diuretic hormone release, increased renal tubular sodium reabsorption, in addition to stimulating adrenal aldosterone synthesis. The activity of the renin-angiotensin system (RAS) is blocked by both ACE inhibitors and angiotensin-II receptor blockers. Classical genomic effects of aldosterone are mediated by aldosterone binding to cytoplasmic mineralocorticoid receptor (MR). Other modulators of the MR include sodium, caveolin-1, and Rac-1. Rapid non-genomic effects of aldosterone are modulated by intracellular second messenger molecules such as protein kinase C, epidermal growth factor receptor, and members of the mitogen-activated protein kinase family. The mechanism of interactions between genomic and non-genomic effects of aldosterone are unclear. Addition of MR antagonism has been shown to inhibit the effects of aldosterone, reducing albuminuria, risk of kidney disease progression, and heart failure hospitalization, but increases blood aldosterone levels. Aldosterone synthase inhibitors are an alternative method to target the effects of aldosterone excess
